Level of organisation: Cellular
Cell type: urothelial cell
Component: process cell death (GO:0008219), object urothelial cell (CL:0000731), action increased
Upstream events: Increase, Urinary bladder calculi
Downstream events: Increase, Regenerative cell proliferation (urothelial cells)

Name: Increase, Cytotoxicity (urothelial cells)
Key event 794, AOP-Wiki

Part of:
- Urinary bladder calculi leading to urothelial papillomas and carcinomas (in mouse and rat) (AOP 121, as key event)